Operon: ygbA
Organism: Escherichia coli K-12 MG1655
Source: RegulonDB 14.5
Location: 2856453-2856806, reverse strand
Promoter sequences: the transcription start is the capital letter

Genes in order:
1. ygbA (b2732): protein YgbA

Transcription units:
- ygbA, from promoter ygbAp, start -22 from ygbA, sequence ggctaacccttcttctttggagtcatagtgccctttaagattaagatgtaatataaatacAtcttaatgaggtggaggcag; repressed by NsrR, FNR. Strong evidence.
